Automatic matches of the figure's words to Homo sapiens gene names (unchecked): AKT3, PIK3CB, PIK3R6, AKT1, PIK3R4, PIK3CA, AKT2, BMP3, PIK3CG, PIK3R3, PIK3R5, PIK3CD

Caption: IPA prediction networks associated with Ginsenoside Rg1 protective activity on AD mice in this study.
Paper: High-throughput metabolomics and ingenuity pathway approach reveals the pharmacological effect and targets of Ginsenoside Rg1 in Alzheimer’s disease mice. Ge Li, et al. Sci Rep. 2019;9:7040. PMC6504884, F7
Pathway figure: IPA prediction networks associated with Ginsenoside Rg1 protective activity on AD mice in this study
